8-methyl-3-hydroxy-nonanoyl-ACP (cpd11555) in ModelSEED biochemistry

formula C21H39N2O9PRS, charge -1, mass 527.0

Formed in:
- NADPH + H+ + 8-methyl-3-oxo-nonanoyl-ACP <=> NADP + 8-methyl-3-hydroxy-nonanoyl-ACP (rxn05418, EC 1.1.1.0)
Consumed in:
- 8-methyl-3-hydroxy-nonanoyl-ACP <=> H2O + 8-methyl-trans-non-2-enoyl-ACP (rxn05419, EC 4.2.1.0)